Reaction: UDP-N-acetyl-alpha-D-galactosamine (MNXM1100890) + Globoside (MNXM736488) = UDP (MNXM1102128) + Beta GalNAc globoside (MNXM163763)
Not balanced or not checked.
Compounds:
- UDP-N-acetyl-alpha-D-galactosamine (MNXM1100890; chebi:67138), C17H25N3O17P2, charge -2, SMILES CC(=O)N[C@H]1[C@@H](OP(=O)([O-])OP(=O)([O-])OC[C@H]2O[C@@H](N3C=CC(=O)NC3=O)[C@H](O)[C@@H]2O)O[C@H](CO)[C@H](O)[C@@H]1O
- Globoside (MNXM736488; biggM:gbside_cho)
- UDP (MNXM1102128; chebi:58223), C9H11N2O12P2, charge -3, SMILES O=C1C=CN([C@@H]2O[C@H](COP(=O)([O-])OP(=O)([O-])[O-])[C@@H](O)[C@H]2O)C(=O)N1
- Beta GalNAc globoside (MNXM163763; biggM:acgbgbside_cho)

The same reaction in each source database:
- BiGG: UDP-N-acetyl-D-galactosamine + Globoside = H+ + UDP C9H11N2O12P2 + Beta GalNAc globoside

Names: N-acetylgalactosaminidase, beta-

Source identifiers: BiGG NAGAlby_cho
MetaNetX MNXR101902
